# channels
Organism: Homo sapiens
Source: Surfaceome, functional category of intercellular communication
Parent category: transporter

Members (111):
- AQP1, AQP10, AQP2, AQP4, AQP5, AQP8, AQP9, CACNA1C, CACNA1G, CACNA1I, CHRNA1, CHRNA10, CHRNA2, CHRNA3, CHRNA4, CHRNA5, CHRNA6, CHRNA7, CHRNA9, CHRNB1, CHRNB2, CHRNB3, CHRNB4, CHRND, CHRNE, CHRNG, CLCNKB, GABRA1, GABRA2, GABRA3, GABRA4, GABRA5, GABRA6, GABRB1, GABRB2, GABRB3, GABRD, GABRE, GABRG1, GABRG2, GABRG3, GABRP, GABRQ, GABRR1, GABRR2, GABRR3, GLRA1, GLRA2, GLRA3, GLRB
- GRIA1, GRIA2, GRIA3, GRIA4, GRID1, GRID2, GRIK1, GRIK2, GRIK3, GRIK4, GRIK5, GRIN1, GRIN2A, GRIN2B, GRIN2C, GRIN2D, GRIN3A, GRIN3B, HTR3A, HTR3B, HTR3C, HTR3D, HTR3E, KCNA3, KCNG4, KCNJ12, KCNJ3, KCNJ4, KCNK18, KCNK5, KCNS1, KCNV2, MCOLN1, MIP, P2RX1, P2RX2, P2RX3, P2RX4, P2RX6, P2RX7, PKD2, PKD2L1, SCN10A, SCN11A, SCN1A, SCN2A, SCN3A, SCN4A, SCN5A, SCN7A
- SCN8A, SCN9A, TPCN1, TRPV2, TRPV4, TRPV5, TRPV6, TTYH1, TTYH2, TTYH3, ZACN